MITF: pathway-derived functional interactions
Reactome functional interaction network. Organism: Homo sapiens.

MITF acts on [activation, same complex, shared input] HDAC1, HINT1, SIN3A.
MITF acts on and is inhibited (-) by [activation, inhibition] ALX3, FOXD3, SOX2.
MITF is acted on by [activation] IL6, IL6R, IL6ST, JAK1, KIT, KITLG, LMO4, MAPK11, MAPK14, SIRT1.
MITF is acted on by [catalysis, same complex] PIAS3.
MITF is acted on by [catalysis, shared input] SUMO1, UBE2I.
MITF is acted on by [catalysis] GSK3B, MAPK1, MARK3, RPS6KA1.
MITF is acted on by [expression control, same complex, same reaction, shared input] CREB1.
MITF is acted on by [expression control] PAX6.
MITF is functionally linked, without direction, to [activation, inhibition] WNT3A.
MITF is functionally linked, without direction, to [same complex, same reaction, shared input] CTNNB1, LEF1, SOX10.
MITF is functionally linked, without direction, to [same complex, shared input] ACTB, ACTL6A, ARID1A, ARID1B, BCL7A, BCL7B, BCL7C, DPF1, DPF2, DPF3, EP300, KARS1, SMARCA2, SMARCA4, SMARCB1, SMARCC1, SMARCC2, SMARCD1, SMARCD2, SMARCD3, SMARCE1, SS18, SS18L1, TFAP2A, TFE3, TFEB, TFEC, XPO1, YWHAB, YWHAE, YWHAG, YWHAH, YWHAZ.
MITF is functionally linked, without direction, to [same complex] NCOA3.
MITF is functionally linked, without direction, to [same reaction] EDN1, EDN3, EDNRB, IRF4, MAPK3, RB1, TCF7, TCF7L1, TCF7L2, USF1.
MITF is functionally linked, without direction, to [shared input] RPS6KB1, STAT3.
MITF is inhibited by (-) [inhibition, same complex, shared input] CREBBP.
MITF is inhibited by (-) [inhibition] CSF1, PAX3, TNFSF11.